Possible Homo sapiens genes, matched automatically to the figure's text: GALP, ASPA, LDHA

Caption: From the left to the right: import and metabolism of glycerol derivatives and dicarboxylic acids; import of mono- and disaccharides and their entry into the glycolytic pathway (GP); metabolism of ascorbic acid; mixed acid fermentation utilizing GP products; high affinity phosphate and ammonia import and metabolism; NADPH generation and menaquinone/menaquinol cycle; glutamate decarboxylase acid resistance system (Gad); oxygen-dependent and -independent electron transport chains; *periplasmic electron transporters. Symbols/color codes: substrates and products of pathways are denoted in black script, proteins in red script (if increased in abundance in vivo), in blue script (if there was no abundance change but high expression in vitro and in vivo), in green script (if decreased in abundance in vivo); full arrows indicate a catalytic step, dotted arrows a transport step. In the top right corner, seven global transcriptional regulators are depicted; their color-coded symbols are included in the graphic to illustrate where they influence gene expression. The area between the green line (outer membrane) and inner line (inner membrane) represents the periplasmic space.
Paper: Proteomic View of Interactions of Shiga Toxin-Producing Escherichia coli with the Intestinal Environment in Gnotobiotic Piglets. Rembert Pieper, et al. PLoS One. 2013;8(6):e66462. PMC3686733, F2
Pathway figure: Proteomic View of Interactions of Shiga Toxin-Producing Escherichia coli with the Intestinal Environment in Gnotobiotic Piglets
